Drug: Troxacitabine (USAN/INN)
KEGG drug D06255

[Properties]
Formula: C8H11N3O4
Exact mass: 213.0750
Mol weight: 213.19

[Efficacy]
Antineoplastic, Antimetabolite

[Class]
Antineoplastic
DG02018  Antimetabolite
DG01958  Nucleic acid derivative, antineoplastic
DG01439  Arabinofuranosyl type antineoplastic

[Classification]
Drug groups > Antineoplastic > DG02018  Antimetabolite > DG01958  Nucleic acid derivative, antineoplastic > DG01439  Arabinofuranosyl type antineoplastic

[Comment]
Treatment of leukemias and solid tumors
Orphan drug

[Cross-references]
CAS: 145918-75-8
PubChem: 47207913
PDB-CCD: LTT[PDBj]
LigandBox: D06255
J-GLOBAL: J545.190F
